Nicergoline
Homo sapiens, Comparative Toxicogenomics Database, MeSH D009530

Effects on cell and tissue processes:
- Nicergoline results in decreased regulation of blood pressure, in Blood Vessels (PMID 15481, 4092160)
- Nicergoline inhibits the reaction [Metaraminol results in increased vasoconstriction], in Blood Vessels (PMID 15481)
- Nicergoline results in increased vasodilation, in Blood Vessels (PMID 15481)
